TAC 101
Mus musculus, Comparative Toxicogenomics Database, MeSH C112689

TAC 101 results in decreased expression of:
- Mmp2 (PMID 9848099)

Interactions in context:
- TAC 101 inhibits the reaction [Tetradecanoylphorbol Acetate results in increased expression of MMP9 protein] (PMID 9848099)
- TAC 101 inhibits the reaction [Tetradecanoylphorbol Acetate results in increased expression of PLAU protein] (PMID 9848099)

Effects on cell and tissue processes:
- TAC 101 results in increased positive regulation of cell death, in Colon, Cell Line, Tumor (PMID 9848099)
